Pathway figure: Identification of signalling pathways activated by Tyro3 that promote cell survival, proliferation and invasiveness in human cancer cells
Paper: Identification of signalling pathways activated by Tyro3 that promote cell survival, proliferation and invasiveness in human cancer cells. Nour Al Kafri, et al. Biochem Biophys Rep. 2021 Dec;28:101111. PMC8387907, F7

Caption: Proposed mechanism of Tyro3-mediated cell proliferation and cell survival signalling. Tyro3 signalling regulates pathways for anti-apoptosis/cell survival and DNA repair (PI3K/Akt pathway), cell proliferation (Ras/Raf/MEK/Erk pathway) and EMT [].
